Class III PI3K
Signalling relations curated in SPIKE. Organism: Homo sapiens.
Comlex involved in autophage

Development 135, 2347-2360 (2008)

- Complex with members: UVRAG, AMBRA1, BECN1, PIK3R4, PIK3C3, BCL2, SH3GLB1
- Upstream: ULK complex activates (+) Class III PI3K by indirect, acting on PIK3C3 [Chan 2007, PMID 17595159]
- Downstream: Class III PI3K activates (+) Autophagy by indirect [Pattingre 2008, PMID 17928127] [Petiot 2000, PMID 10625637] [Tassa 2003, PMID 12967324]